1,2-Anthracenediol (cpd14923) in ModelSEED biochemistry

formula C14H10O2, charge 0, mass 210.0; SMILES Oc1ccc2cc3ccccc3cc2c1O; InChIKey UTCOUOISVRSLSH-UHFFFAOYSA-N

KEGG C16204

Formed in:
- NAD + cis-1,2-Anthracenediol => NADH + H+ + 1,2-Anthracenediol (rxn07519, EC 1.3.1.29)
Consumed in:
- 1,2-Anthracenediol <=> 1-Methoxy-2-hydroxyanthracene (rxn07508)
- O2 + 1,2-Anthracenediol => H+ + 4-(3-Hydroxy-2-naphthyl)-2-oxobut-3-enoic acid (rxn07515, EC 1.13.11.-)
- O2 + 1,2-Anthracenediol => 2 H+ + 3-(2-Carboxyvinyl)naphthalene-2-carboxylic acid (rxn07516, EC 1.13.11.-)